A mathematical model

Compartments: default; nucleus

Species
- IKBA: symbol s121; gene; in nucleus; initial 0; fixed
- sa13_degraded: symbol s122; degraded; in default; initial 0; fixed
- sa12_degraded: symbol s124; degraded; in default; initial 0; fixed
- mRNAIKBA: symbol s125; rna; in default; initial 0
- A20 [nucleus]: symbol s126; gene; initial 0; fixed
- A20 [default]: symbol s128; protein; initial 0
- NFKB.IKBA: symbol s135; complex; in default; initial 0.06
- sa97_degraded: symbol s154; degraded; in default; initial 0; fixed
- IkB_alpha: symbol s160; protein; in default; initial 0
- NFKB: symbol s164; complex; in nucleus; initial 0

Reactions
1. re44 (transcriptional activation): IKBA => mRNAIKBA
   catalyst: NFKB
   rate = k26 * s164
2. re45: mRNAIKBA => sa12_degraded
   rate = k27 * s125
3. re46: IkB_alpha => sa13_degraded
   catalyst: NFKB.IKBA
   inhibitor: A20 [default]
   rate = k21p1 * s160 * s135 / ((k21p2 + s160) * (k21p3 + s128))
4. re47 (translational activation): mRNAIKBA => IkB_alpha + mRNAIKBA
   rate = k22 * s125
5. re48 (transcriptional activation): A20 [nucleus] => A20 [default]
   catalyst: NFKB
   rate = k19 + k20p * s164
6. re71: A20 [default] => sa97_degraded
   rate = k18 * s128
7. re73 (transport): NFKB.IKBA => 5 NFKB
   catalyst: IkB_alpha
   inhibitor: A20 [default]
   rate = k15p1 * s135 / ((k15p2 + s160) * (k15p3 + s128))
8. re74 (heterodimer association): 5 NFKB + IkB_alpha => NFKB.IKBA
   rate = k14p1 * s164 * s160 / (k14p2 + s164)

Parameters
k1 = 0.0025; k2 = 0.000125; k3 = 2.5e-06; k4 = 0.1; k5 = 0.0015; k6 = 0.000125; k7 = 0.2; k8 = 0.1; k9 = 1; k10 = 0.1; k11 = 0.000125; k12 = 2e-05
kf13 = 18.4; kr13 = 0; kf14 = 18.4; kr14 = 0; kf15 = 0.0025; kr15 = 0; k16 = 0.5; k17 = 0.0004; k18 = 0.0003; k20 = 5e-07; k19 = 0; k21 = 0.0001
k22 = 0.5; kf23 = 0.001; kr23 = 0.0005; k27 = 0.0004; kf28 = 0.01; kr28 = 0; k26 = 5e-07; k15p1 (=kf15*k3*k9/k4/kf13) = 3.397e-09; k15p2 (=kf15/kf13) = 0.0001359; k15p3 (=k5/k4) = 0.015; k21p1 (=k3*k9/k4) = 2e-05; k21p2 (=kf15/kf13) = 0.0001359
k21p3 (=k5/k4) = 0.015; kv (cytoplasm/nucleus volume ratio) = 5; k14p1 (=kf23) = 0.001; k14p2 (=kv*kr23/kf14) = 0.0001359; k20p (=k16*k20/k17) = 0.000625

This is Radulescu2008_NFkB_hierarchy_M_5_8_12 (BioModels MODEL7743212613).

Publication: PMID 18854041

NFkB model M(5,8,12) - minimal model
This is a model of NFkB pathway functioning from hierarchy of models of decreasing complexity, created to demonstrate application of model reduction methods
Radulescu O, Gorban A., Zinovyev A., Lilienbaum. A. Robust simplifications of multiscale models in
The models are provided in CellDesigner v3.5 format. The name of the model M(x,y,z) should be deciphered as following
x - number of species y - number of reactions
Simulation protocol: The model can be simulated in CellDesigner directly, or in any simulator supporting events. The simulation period should be set up in 40 hours (t=144000 sec). The 'signal' event applies signal to the
For additional information please contact Andrei.Zinovyev at curie.fr